Pathway: L-arabinose degradation via L-ribulose
Organism: Leptothrix cholodnii (strain ATCC 51168 / LMG 8142 / SP-6) (Leptothrix discophora (strain SP-6))

Class: Carbohydrate degradation

Sub-pathway: D-xylulose 5-phosphate from L-arabinose (bacterial route)
Step 1 of 3: L-arabinose isomerase, gene araA (Lcho_3203), UniProt B1Y1J9, EC 5.3.1.4
  beta-L-arabinopyranose = L-ribulose [RHEA:14821]
  Cofactors: Mn(2+)
  Function: Catalyzes the conversion of L-arabinose to L-ribulose.
  Evidence for the pathway: by sequence model
